XB-ART-57914: Mcrs1 interacts with Six1 to influence early craniofacial and otic development. PMID: 32891623
Organism: Xenopus laevis
Type: Gene Ontology causal activity model
Gene products: mcrs1.L

Activities:
1. activity of mcrs1.L [mutant phenotype: PMID 32891623]
   is causally upstream of or within otic vesicle development [mutant phenotype: PMID 32891623]